# xanthine dehydrogenase YagR molybdenum-binding subunit
KEGG ortholog K11177
Symbol: yagR
EC: 1.17.1.4

[Reactions catalysed]
* Hypoxanthine + NAD+ + H2O <=> Xanthine + NADH + H+ (R01768)
* Xanthine + NAD+ + H2O <=> Urate + NADH + H+ (R02103)

[Pathways]
* Purine metabolism (map00230)
* Metabolic pathways (map01100)
* Microbial metabolism in diverse environments (map01120)
* Nucleotide metabolism (map01232)

[Modules]
* Purine degradation, xanthine => urea (M00546)
* Adenine ribonucleotide degradation, AMP => Urate (M00958)
* Guanine ribonucleotide degradation, GMP => Urate (M00959)

[Functional classification]
* Enzymes > 1. Oxidoreductases > 1.17  Acting on CH or CH2 groups > 1.17.1  With NAD+ or NADP+ as acceptor > 1.17.1.4  xanthine dehydrogenase

[Genes in model organisms]
* Escherichia coli K-12 MG1655: paoC
* Pseudomonas aeruginosa PAO1: PA1933

[Cross-references]
* COG: COG1529
* GO: 0004854

[References]
* Neumann M et al. A periplasmic aldehyde oxidoreductase represents the first molybdopterin cytosine dinucleotide cofactor containing molybdo-flavoenzyme from Escherichia coli. FEBS J 276:2762-74 (2009) doi:10.1111/j.1742-4658.2009.07000.x
* Hillerich B and Westpheling J. A new TetR family transcriptional regulator required for morphogenesis in Streptomyces coelicolor. J Bacteriol 190:61-7 (2008) doi:10.1128/JB.01316-07
